MNXR175251: crotonyl-CoA reductase

Reaction: a 2-enoyl-CoA (MNXM35045) + NADPH (MNXM738702) = ACYL-COA (MNXM491059) + NADP(+) (MNXM5)
Not balanced or not checked.
EC numbers: 1.3.1.8 (acyl-CoA dehydrogenase (NADP(+)))

The same reaction in each source database:
- ModelSEED rxn19043 (crotonyl-CoA reductase; 2-enoyl-CoA reductase; ACYL-COA-DEHYDROGENASE-NADP+-RXN.c; acyl-CoA dehydrogenase (NADP+); acyl-CoA:NADP+ 2-oxidoreductase; crotonyl coenzyme A reductase; dehydrogenase, acyl coenzyme A (nicotinamide adenine dinucleotide phosphate); enoyl coenzyme A reductase): NADP + ACYL-COA = NADPH + H+ + D2-ENOYL-COA
